Organism: Homo sapiens

Receptors in cell-cell communication lists:
1. GRIA1 (Glutamate receptor 1): listed by OmniPath ligrecextra; PMID 24155668, 14612154
2. GRIA2 (Glutamate receptor 2): listed by OmniPath ligrecextra; PMID 24155668, 14612154
3. GRIA3 (Glutamate receptor 3): listed by OmniPath ligrecextra; PMID 24155668, 14612154
4. GRIA4 (Glutamate receptor 4): listed by OmniPath ligrecextra; PMID 24155668, 14612154
5. GRIK1 (Glutamate receptor ionotropic, kainate 1): listed by OmniPath ligrecextra; PMID 24155668, 14612154
6. GRIK1+GRIK4: listed by OmniPath ligrecextra; PMID 31776169, 32594024, 24155668
7. GRIK1+GRIK5: listed by OmniPath ligrecextra; PMID 31776169, 32594024, 24155668
8. GRIK2 (Glutamate receptor ionotropic, kainate 2): listed by OmniPath ligrecextra; PMID 24155668, 14612154
9. GRIK2+GRIK4: listed by OmniPath ligrecextra; PMID 31776169, 32594024, 24155668
10. GRIK2+GRIK5: listed by OmniPath ligrecextra; PMID 31776169, 32594024, 24155668
11. GRIK3 (Glutamate receptor ionotropic, kainate 3): listed by OmniPath ligrecextra; PMID 24155668, 14612154
12. GRIK3+GRIK4: listed by OmniPath ligrecextra; PMID 31776169, 32594024, 24155668
13. GRIK3+GRIK5: listed by OmniPath ligrecextra; PMID 31776169, 32594024, 24155668
14. GRIN1+GRIN2A: listed by OmniPath ligrecextra; PMID 31776169, 32594024, 24155668
15. GRIN1+GRIN2B: listed by OmniPath ligrecextra; PMID 31776169, 32594024, 24155668
16. GRIN1+GRIN2C: listed by OmniPath ligrecextra; PMID 31776169, 32594024, 24155668
17. GRIN1+GRIN2D: listed by OmniPath ligrecextra; PMID 31776169, 32594024, 24155668
18. GRM1 (Metabotropic glutamate receptor 1): listed by OmniPath ligrecextra; PMID 24155668, 14612154
19. GRM2 (Metabotropic glutamate receptor 2): listed by OmniPath ligrecextra; PMID 24155668, 14612154
20. GRM3 (Metabotropic glutamate receptor 3): listed by OmniPath ligrecextra; PMID 24155668, 14612154
21. GRM4 (Metabotropic glutamate receptor 4): listed by OmniPath ligrecextra; PMID 24155668, 14612154
22. GRM5 (Metabotropic glutamate receptor 5): listed by OmniPath ligrecextra; PMID 24155668, 14612154
23. GRM6 (Metabotropic glutamate receptor 6): listed by OmniPath ligrecextra; PMID 24155668, 14612154
24. GRM7 (Metabotropic glutamate receptor 7): listed by OmniPath ligrecextra; PMID 24155668, 14612154
25. GRM8 (Metabotropic glutamate receptor 8): listed by OmniPath ligrecextra; PMID 24155668, 14612154

Ligand: GLS2+SLC1A2